3alpha-hydroxy bile acid-CoA-ester 3-dehydrogenase 1/3 (gene BAIA1, UniProt P07914, HMDBP12676); also called 3alpha-hydroxysteroid dehydrogenase 1/3, Bile acid-inducible protein BaiA1, Bile acid-inducible protein BaiA3, 3alpha-HSDH 1/3

Organism: [Clostridium] scindens
EC: 1.1.1.395
Specific function: Involved in the multi-step bile acid 7alpha-dehydroxylation pathway that transforms primary bile acids to secondary bile acids in the human gut (PubMed:23836456, PubMed:16299351). Catalyzes the oxidation of C3-hydroxyl group of CoA conjugated bile acids generating a C3-oxo bile acid intermediate. Can use choloyl-CoA, chenodeoxycholoyl-CoA, deoxycholoyl-CoA, and lithocholoyl-CoA as substrates with similar efficiency. Highly prefers NAD over NADP as cosubstrate. Also catalyzes the reverse reactions; in vitro, the preferred direction of reaction depends on the pH. Has very little activity with unconjugated (non-CoA) bile acid substrates (PubMed:23836456).
Domains: adh_short (PF00106)

Pathways:
bile acid biosynthesis

Associated metabolites:
Bile acid

Gene Ontology:
Biological process: bile acid biosynthetic process; response to bile acid; bile acid metabolic process; protein homotetramerization
Molecular function: NAD+ binding; steroid dehydrogenase activity, acting on the CH-OH group of donors, NAD or NADP as acceptor; bile acid binding

References:
PMID 2376563, PMID 23836456, PMID 2834320, PMID 3549693, PMID 16299351